Target: RBMS1
Organism: Homo sapiens
Identifier: P29558
Protein name: RNA-binding motif, single-stranded-interacting protein 1

Regulation collected from pathway and interaction resources:
E2F4 (Transcription factor E2F4) regulates transcription of RBMS1 [HTRIdb; PMID 17531812]
FOXP3 (Forkhead box protein P3) regulates transcription of RBMS1 [HTRIdb; PMID 20554955]
GATA3 (Trans-acting T-cell-specific transcription factor GATA-3) induces transcription of RBMS1 [DoRothEA-A, HTRI, HTRIdb, PAZAR, ReMap, DoRothEA confidence A; PMID 19559773]
hsa-miR-106b-3p targets the mRNA of RBMS1 [miRTarBase; PMID 33093529]
Binding partners, no direction known: POLA1 [HPRD, Lit-BM-17; PMID 10869558]

Intercellular roles and location: intracellular